MNXR119697: reaction in the MetaNetX namespace

Reaction: galactarate (MNXM1107694) + H(+) (MNXM1) = D-galactaro-1,4-lactone (MNXM145707) + H2O (WATER)
Mass and charge balanced.
Compounds:
- galactarate (MNXM1107694; chebi:16537), C6H8O8, charge -2, SMILES O=C([O-])[C@@H](O)[C@H](O)[C@H](O)[C@@H](O)C(=O)[O-]
- H(+) (MNXM1; mnx:PROTON), H, charge 1, SMILES [H+]
- D-galactaro-1,4-lactone (MNXM145707; chebi:85317), C6H7O7, charge -1, SMILES O=C([O-])[C@@H](O)[C@@H]1OC(=O)[C@H](O)[C@H]1O
- H2O (WATER; mnx:WATER), H2O, charge 0, SMILES [H]O[H]
EC numbers: 3.1.1

The same reaction in each source database:
- MetaCyc RXN-15903: D-galactaro-1,4-lactone + H2O = galactarate + H+
- ModelSEED rxn45153: H2O + 1,4-galactarolactone = H+ + D-Mucic acid
